Pathway figure: Catalytic Reductive Alcohol Etherifications with Carbonyl‐Based Compounds or CO2 and Related Transformations for the Synthesis of Ether Derivatives
Paper: PMC8518999
